Module M104: transport
Bacillus subtilis subsp. subtilis str. 168, Abasy Atlas

Enriched processes: transport (GO:0006810, q = 2.5e-02)
Method: natural decomposition of the regulatory network into locally independent modules

Genes:
- yvcP: transcriptional regulator
- yvcQ: sensor histidine kinase
- yvcR: ABC transporter ATP-binding protein
- yvcS: ABC transporter permease
